MIR924HG (Homo sapiens): relations recorded in Comparative Toxicogenomics Database

MIR924HG is affected by aflatoxin B1 [PMID 30157460]; aldehyde [PMID 25014914]; aristolochic acid A [PMID 33212167]; benzo[a]pyrene [PMID 27901495]; bisphenol A [PMID 31601247, 31715268]; butanal [PMID 26079696]; fulvestrant [PMID 31601247]; pentanal [PMID 26079696]; propanal [PMID 26079696]; propofol [PMID 35238236]; silicon dioxide [PMID 25895662]; valproic acid [PMID 29154799].